A lipid-related gene of Arabidopsis thaliana (LIPID MAPS Proteome Database).

EC Number: 3.1.3.16
Catalytic Activity: [a protein]-serine/threonine phosphate + H(2)O = [a protein]-serine/threonine + phosphate.
Cofactor: Name=Mg(2+); Xref=ChEBI:CHEBI:18420; Evidence={ECO:0000250}; Name=Mn(2+); Xref=ChEBI:CHEBI:29035; Evidence={ECO:0000250}; Note=Binds 2 magnesium or manganese ions per subunit. {ECO:0000250};
Function: Involved in the negative regulation of the K(+) potassium channel AKT1 by its dephosphorylation, antagonistically to CIPK proteins (e.g. CIPK23). {ECO:0000269 PubMed:17898163}.
Similarity: Belongs to the PP2C family. {ECO:0000305}.
Similarity: Contains 1 PP2C-like domain. {ECO:0000305}.
Subcellular Location: Cell membrane {ECO:0000305}. Note=Probably associated to the plasma membrane when interacting with AKT1 and CIPK23.
Subunit: Part of a K(+)-channel calcium-sensing kinase/phosphatase complex composed by a calcium sensor CBL (CBL1, CBL2, CBL3 or CBL9), a kinase CIPK (CIPK6, CIPK16 or CIPK23), a phosphatase PP2C (AIP1) and a K(+)-channel (AKT1). Interacts with AKT1 and CIPK23. {ECO:0000269 PubMed:17898163}.
KEGG pathways: Plant hormone signal transduction
GO function: metal ion binding (IEA); potassium channel activity (IEA); protein serine/threonine phosphatase activity (IEA)
GO process: negative regulation of abscisic acid-activated signaling pathway (IMP); negative regulation of seed dormancy process (IMP); positive regulation of gibberellic acid mediated signaling pathway (IMP); positive regulation of seed germination (IMP); protein dephosphorylation (IEA); release of seed from dormancy (IMP)
GO component: plasma membrane (IEA)
Domains: Protein phosphatase 2C; Protein phosphatase 2C (PP2C)-like domain; Protein phosphatase 2C, manganese/magnesium aspartate binding site

The entry described above is HAI2, protein phosphatase 2C 3 (Arabidopsis thaliana).